hydroxycobalamin(c-lactam)
Rattus norvegicus, Comparative Toxicogenomics Database, MeSH C071541

Hydroxycobalamin(c-lactam) results in decreased expression of mRNA:
- mt-Co2, mt-Nd1 (PMID 7508436)

Hydroxycobalamin(c-lactam) results in decreased activity of protein:
- Mmut (PMID 1432250)

Effects on cell and tissue processes:
- hydroxycobalamin(c-lactam) results in decreased cobalamin metabolic process, in Oligodendroglia, Cells, Cultured (PMID 10889340)
- [hydroxycobalamin(c-lactam) co-treated with propionic acid] results in increased coenzyme A biosynthetic process, in Liver, Hepatocytes, Cells, Cultured (PMID 8229294)
- hydroxycobalamin(c-lactam) results in decreased cytochrome-c oxidase activity, in Liver, Mitochondria, Liver (PMID 1657942)
- hydroxycobalamin(c-lactam) affects mitochondrial coenzyme A transmembrane transport, in Liver, Mitochondria, Liver (PMID 1432250)
- hydroxycobalamin(c-lactam) affects polycistronic mRNA processing, in Liver, Mitochondria, Liver (PMID 7508436)
- hydroxycobalamin(c-lactam) results in decreased propionate metabolic process, in Liver, Hepatocytes (PMID 2327967)
- hydroxycobalamin(c-lactam) affects regulation of cytochrome-c oxidase activity, in Liver, Mitochondria, Liver (PMID 1657942)
- [hydroxycobalamin(c-lactam) co-treated with propionic acid] affects respiratory electron transport chain, in Kidney Tubules, Proximal, Cells (PMID 19816787)
- hydroxycobalamin(c-lactam) results in decreased ubiquinol-cytochrome-c reductase activity, in Liver, Mitochondria, Liver (PMID 1657942)
